Reactions and enzymes of one metabolic pathway
1. (3S)-2,3-epoxy-2,3-dihydrosqualene = alpha-amyrin
   enzyme: alpha-amyrin synthase (EC 5.4.99.40) [Arabidopsis thaliana LUP2]
   note: natural substrates
   ids: KEGG R06471; MetaCyc RXN-8434; BRENDA BR49652
Gene names in square brackets are Swiss-Prot proteins with that EC number.

Pathway: alpha-amyrin biosynthesis (MetaCyc pathway; reactions matched in BKMS-react)